Mob3b: innate immunity interactions
Curated in InnateDB. Organism: Mus musculus.

Complex of 291 interactors (physical association; G3bp1 rna, Mug1 rna, Sepsecs rna, Kif24 rna, Rtn3 rna, Tmem210 rna, Bpifb5 rna, Bcas1 rna, Mamld1 rna, 4933411K16Rik rna, Mfge8 rna, Tead3 rna, Cope rna, P4htm rna, Dnttip1 rna, Rab11fip2 rna, Dnajc10 rna, Src rna, Fbxo28 rna, Fstl4 rna, Mrpl15 rna, Zc3h10 rna, Mob3b rna, Mt4 rna, Bdkrb1 rna, Hmox1 rna, 6030452D12Rik rna, Ubr3 rna, Ikbke rna, Ctnna1 rna, Dcaf7 rna, Kndc1 rna, Camk1g rna, Dcaf5 rna, Hira rna, Ranbp2 rna, Kpnb1 rna, Mink1 rna, BC025446 rna, 1700019G17Rik rna, Ddx17 rna, Taar9 rna, Pgf rna, Mapk8ip2 rna, Rps2 rna, Slc25a4 rna, Chid1 rna, Slc25a1 rna, Pycrl rna, Tmprss3 rna, Gm6460 rna, Draxin rna, Tnxb rna, Fus rna, Rangap1 rna, Stk17b rna, Gtpbp6 rna, Fgfr4 rna, Miox rna, 2310061C15Rik rna, Tnrc6c rna, Nlrc5 rna, Epn1 rna, Dlst rna, Neu1 rna, Asb13 rna, Rere rna, Luc7l2 rna, Srsf1 rna, Ccnc rna, Ebf4 rna, Chd4 rna, Mknk2 rna, Hadh rna, Scarf2 rna, 2310036O22Rik rna, Acsf2 rna, Cxcr4 rna, Ddi2 rna, Mtch2 rna, Zfp692 rna, Ifngr2 rna, March6 rna, Rundc3a rna, Snhg3 rna, Kpna2 rna, Sox15 rna, BC005537 rna, Hdac10 rna, Pcsk7 rna, Npm3 rna, Pfkl rna, Gabarap rna, Serpina10 rna, Ddx51 rna, Sdk2 rna, Csnk1g2 rna, Pi4ka rna, Rnf115 rna, Sumo3 rna, Gnpat rna, Masp2 rna, Tbrg4 rna, Vamp2 rna, Sdf2l1 rna, Alg9 rna, Cth rna, Parvg rna, Tssk5 rna, Sh3rf1 rna, Zranb2 rna, Sec24c rna, Recql5 rna, Psmd6 rna, Parl rna, Rsl24d1 rna, Rnf5 rna, Mdn1 rna, Rab4b rna, Rexo1 rna, Thumpd3 rna, Atp13a2 rna, Pou2af1 rna, Timm23 rna, Chd3 rna, Tmbim6 rna, Ifrd2 rna, Srsf5 rna, Gnas rna, Smg5 rna, Hnrnpab rna, Mal rna, Pex19 rna, Srpr rna, Rnf4 rna, Olfr1163 rna, Traf2 rna, Bap1 rna, Aspa rna, Shisa5 rna, Acaca rna, Ddx50 rna, Olfr684 rna, Rbx1 rna, Coq6 rna, Dtnb rna, Eif4g1 rna, Morc2a rna, Opn5 rna, Anapc2 rna, Lrrc33 rna, Rabggtb rna, Pdia6 rna, Tcf3 rna, Glt8d1 rna, Wdr61 rna, Inhbb rna, Adnp2 rna, Ilf3 rna, Ubp1 rna, Ranbp3 rna, R3hdm1 rna, Mcm7 rna, Xrn2 rna, Hiat1 rna, Mcm4 rna, Pa2g4 rna, P2rx4 rna, Dand5 rna, Slc29a1 rna, Elovl1 rna, Ccna2 rna, Rbm38 rna, Dtymk rna, Appbp2 rna, ORF61 rna, Mef2d rna, Mkrn1 rna, Tkt rna, Ddx49 rna, Dgkz rna, Amy1 rna, Nat10 rna, Ankzf1 rna, Cabin1 rna, Ptp4a2 rna, Lactb2 rna, Pml rna, Imp3 rna, Polr2d rna, Bst2 rna, Emd rna, 2010204K13Rik rna, D4Wsu53e rna, Lrrc71 rna, Rcl1 rna, Arhgap23 rna, Ahcy rna, Bhlhe40 rna, Cyb5r1 rna, Bag3 rna, Ivns1abp rna, Lphn1 rna, Ak2 rna, Spcs3 rna, Tug1 rna, Nedd8 rna, B4galt1 rna, Pitpnm2 rna, 2410001C21Rik rna, Actc1 rna, Rasal1 rna, Rnf123 rna, TDPOZ1 rna, 1300001I01Rik rna, Xrcc6bp1 rna, Rer1 rna, Cyb5b rna, Pcnp rna, Stmn1 rna, Nup62 rna, Gna11 rna, Ncapd2 rna, Dpp7 rna, Vipas39 rna, Arfgap1 rna, Cd72 rna, Mll2 rna, Klhdc2 rna, Mll3 rna, Rmnd1 rna, 2810008D09Rik rna, Wdr77 rna, Slc35c2 rna, Tlk2 rna, Pdcd6 rna, Irf3 rna, Rgl2 rna, Rrnad1 rna, Clk1 rna, BC005624 rna, Zcchc17 rna, Fermt3 rna, Dync1li1 rna, Ing4 rna, Ace rna, Mettl22 rna, Tef rna, Dnaja3 rna, Pafah1b3 rna, Pdcd11 rna, Atp2a1 rna, Sall1 rna, Ctsa rna, Atg4d rna, Rbm6 rna, Slc25a12 rna, Psmb7 rna, Dctn2 rna, Ino80 rna, Chtop rna, Fbxl3 rna, Bmi1 rna, Csnk1d rna, Arl1 rna, Clcn4-2 rna, Tuba3a rna, Oxct1 rna, Trim25 rna, Tbc1d23 rna, Pnp rna, Mbtd1 rna, Trim11 rna, Akt3 rna, Kif1c rna, Prpsap1 rna, Smap2 rna, Larp1 rna, Olfr456 rna, Supt4h1 rna, Spata2 rna, Uhrf1bp1l rna, Sae1 rna). rna immunoprecipitation, B cell, spleen, PMID 23553835